SynGO synapse annotation of Lin7c
GO-CAM causal activity model. Organism: Rattus norvegicus.
Rationale: Fig.7: "Localization of mammalian lin-7 (mlin-7) at synaptic junctions" - "A few punctuate stainings were detected (Figure 7Aa, inset), which were also detected with the anti-NMDAR1 (N-methyl-D-aspartate receptor 1) antibody (Figure 7Ab)" - "The significant amount of rat lin-7s remained insoluble in the 0.5% (w/v) Triton X-100 extraction, but most rat lin-7s were extracted in 1.0% (w/v) Triton X-100 (Figure 7B). These results suggest that some rat lin-7s are localized at synaptic junctions, although the association with the junctions is not so tight." 15/3/2018 Pim - I am careful based on this data (not that convincing) to assign localization to the PSD.. Experimental description: - "localization of rat lin-7 in rat primary cultured hippocampal neurons"

Annotated activities:
1. activity of Lin7c [PMID 10362251]
   occurs in: synapse (part of glutamatergic synapse (part of hippocampal formation)) [PMID 10362251]

Gene products: Lin7c